Reaction: (2R)-2-phosphoglycerate (MNXM275) [side 1] = (2R)-2-phosphoglycerate (MNXM275) [side 2]
Mass and charge balanced. Transport between compartments.

The same reaction in each source database:
- BiGG: D-Glycerate 2-phosphate [periplasm] = D-Glycerate 2-phosphate [extracellular]
- BiGG: D-Glycerate 2-phosphate [chloroplast] = D-Glycerate 2-phosphate [cytosol]
- BiGG: D-Glycerate 2-phosphate [mitochondrion] = D-Glycerate 2-phosphate [cytosol]
- BiGG: D-Glycerate 2-phosphate [cytosol] = D-Glycerate 2-phosphate [extracellular]
- BiGG: D-Glycerate 2-phosphate [model boundary] = D-Glycerate 2-phosphate [extracellular]
- ModelSEED: 2-Phospho-D-glycerate [inside] = 2-Phospho-D-glycerate [outside]
- VMH: D-Glycerate 2-phosphate [extracellular] => D-Glycerate 2-phosphate [cytosol]

Names: D Glycerate 2 phosphate transport via diffusion extracellular to periplasm; Glycerate transport, chloroplast; Glycerate transport, mitochondria; Transport of 2-Phospho-D-Glycerate; D Glycerate 2 phosphate exchange; PPT2; triose phosphate/phosphate translocator, putative; PPT2; R_TCP5; glycerate transport; triose phosphate/phosphate translocator, putative; TR_met29_c_x; glycerate transport, mitochondria; R_2PGtm

Source identifiers: BiGG 2PGtex, BiGG 2PGth, BiGG 2PGtm, BiGG 2PGtr, BiGG EX_2pg_e, ModelSEED rxn31165, ModelSEED rxn32552, ModelSEED rxn34476, VMH 2PGtr
MetaNetX MNXR94826
